Organism: Mus musculus

Receptors in cell-cell communication lists:
Fas (Tumor necrosis factor receptor superfamily member 6): listed by CellTalkDB, LIANA mouse consensus; PMID 15173180, 10894161, 17942717
Tradd (Tumor necrosis factor receptor type 1-associated DEATH domain protein): listed by CellTalkDB, LIANA mouse consensus; PMID 8565075
Abca1 (Phospholipid-transporting ATPase ABCA1): listed by LIANA mouse consensus
Tnfrsf10b (Tumor necrosis factor receptor superfamily member 10B): listed by CellTalkDB; PMID 10862756
Tnfrsf1a (Tumor necrosis factor receptor superfamily member 1A): listed by CellTalkDB; PMID 19194472
Traf2 (TNF receptor-associated factor 2): listed by LIANA mouse consensus

Ligand: Fadd
Protein name: FAS-associated death domain protein